# Prrx2 (paired related homeobox 2)

Organism: Mus musculus
Source: TRRUST v2
Content: regulatory links found by sentence-based text mining and checked by hand

Repressed targets (1):
- Tnc (tenascin C): PMID 11244566

Targets, direction not stated (1):
- Serpine2 (serine (or cysteine) peptidase inhibitor, clade E, member 2): PMID 12713735
